enantio-pyochelin biosynthetic gene cluster from Pseudomonas protegens (MIBiG BGC0002475)

Organism: Pseudomonas protegens (NCBI taxon 380021)
Biosynthetic class: NRPS, Type I
Locus: EU088199.1
Annotation: completeness unknown, quality questionable.

Compounds
enantio-pyochelin: SMILES CN1C([C@@H]2CSC(C3=CC=CC=C3O)=N2)SC[C@@H]1C(=O)O; database ids npatlas:NPA028468

Genes, in cluster order
pchA (ABW70804.1; 474 aa, - strand): PchA. predicted role: biosynthetic, additional
pchB (ABW70805.1; 122 aa, - strand): PchB. predicted role: biosynthetic; domains IPL
pchC (ABW70806.1; 259 aa, - strand): PchC. predicted role: biosynthetic, additional; domain order Thioesterase
pchK (ABW70807.1; 366 aa, - strand): PchK
pchF (ABW70808.1; 1807 aa, - strand): PchF. predicted role: biosynthetic; domain order Heterocyclization - AMP-binding - cMT - PCP - Thioesterase
pchE (ABW70809.1; 1156 aa, - strand): PchE. predicted role: biosynthetic; domain order PP-binding - Heterocyclization - AMP-binding - PCP
pchI (ABW70810.1; 588 aa, - strand): PchI. predicted role: transport
pchH (ABW70811.1; 584 aa, - strand): PchH. predicted role: transport
pchD (ABW70812.1; 555 aa, - strand): PchD. predicted role: biosynthetic, additional; domain order AMP-binding
pchR (ABW70813.1; 300 aa, + strand): PchR. predicted role: regulatory

References: PMID 17938167, doi:10.1074/jbc.M707039200